1D-myo-inositol 2-deoxy-D-glucopyranoside (cpd15963) in ModelSEED biochemistry

formula C12H24NO10, charge 1, mass 342.0

BiGG igam

Formed in:
- H2O + 1D-myo-inositol 2-Acetamido-2-deoxy-D-glucopyranoside <=> Acetate + 1D-myo-inositol 2-deoxy-D-glucopyranoside (rxn10807)
- H2O + bimane conjugated mycothiol (mtb) <=> acetyl-cystine-bimane + 1D-myo-inositol 2-deoxy-D-glucopyranoside (rxn10809)
Consumed in:
- ATP + L-Cysteine + 1D-myo-inositol 2-deoxy-D-glucopyranoside <=> PPi + AMP + H+ + cys-1D-myo-inositol 2-deoxy-D-glucopyranoside (rxn10813)